Reaction: beta-Carotene-15,15'-epoxide + H2O <=> 15,15'-Dihydroxy-beta-carotene
KEGG reaction R10084

## Equation
beta-Carotene-15,15'-epoxide + H2O <=> 15,15'-Dihydroxy-beta-carotene

## Orthologs
beta-carotene 15,15'-dioxygenase (BCMO1, BCDO1, K00515): human BCO1

## Comment
second step of three-step reaction (see R00032, R10083+R10084+R10085)
